Characterised fungal biosynthetic genes: panepoxydone (FunBGCs)

Organism: Panus rudis CGMCC 5.34

Genes, in cluster order
- panD (WJQ78190.1): cytochrome P450 monooxygenase PanD

References: PMID 37852936